(+)-6-endo-hydroxycamphor (cpd24211) in ModelSEED biochemistry

formula C10H16O2, charge 0, mass 168.0; SMILES CC1(C)[C@H]2CC(=O)[C@]1(C)[C@H](O)C2; InChIKey UNOCSJVDJYDPTN-XSSZXYGBSA-N

Synonyms: (1S,4R,6R)-6-hydroxy-1,7,7-trimethylbicyclo[2.2.1]heptan-2-one

MetaCyc CPD-14180; ChEBI 64787

Formed in:
- O2 + 2 H+ + D-Camphor + Reduced-Putidaredoxins <=> H2O + (+)-6-endo-hydroxycamphor + Oxidized-Putidaredoxins (rxn23584, EC 1.14.15.-)
- O2 + 2 H+ + D-Camphor + 2 Reduced-Putidaredoxins <=> H2O + (+)-6-endo-hydroxycamphor + 2 Oxidized-Putidaredoxins (rxn48455, EC 1.14.15.10)
- O2 + 2 H+ + D-Camphor + 2 reduced [2Fe-2S]-[putidaredoxin] <=> H2O + (+)-6-endo-hydroxycamphor + 2 oxidized [2Fe-2S]-[putidaredoxin] (rxn50136)